MNXR153901: Conversion of pravastatin to 3-alpha-5-beta-dihydroxy pravastatin in entercoytes

Reaction: pravastatin sodium (MNXM160467) + 2 H(+) (MNXM1) + 2 O2 (MNXM735438) + 2 NADPH (MNXM738702) = 2 NADP(+) (MNXM5) + 3'-alpha,5'beta-dihydroxy-pravastatin / 3'-alpha5'beta6'beta-trihydroxy pravastatin (MNXM744420) + 2 H2O (WATER)
Mass and charge balanced.
Compounds:
- pravastatin sodium (MNXM160467; chebi:8361), C23H35NaO7, charge 0, SMILES CC[C@H](C)C(=O)O[C@H]1C[C@H](O)C=C2C=C[C@H](C)[C@H](CC[C@@H](O)C[C@@H](O)CC(=O)[O-])[C@H]21.[Na+]
- H(+) (MNXM1; mnx:PROTON), H, charge 1, SMILES [H+]
- O2 (MNXM735438; chebi:15379), O2, charge 0, SMILES O=O
- NADPH (MNXM738702; chebi:57783), C21H26N7O17P3, charge -4, SMILES NC(=O)C1=CN([C@@H]2O[C@H](COP(=O)([O-])OP(=O)([O-])OC[C@H]3O[C@@H](N4C=NC5=C4N=CN=C5N)[C@H](OP(=O)([O-])[O-])[C@@H]3O)[C@@H](O)[C@H]2O)C=CC1
- NADP(+) (MNXM5; chebi:58349), C21H25N7O17P3, charge -3, SMILES NC(=O)C1=CC=C[N+]([C@@H]2O[C@H](COP(=O)([O-])OP(=O)([O-])OC[C@H]3O[C@@H](N4C=NC5=C4N=CN=C5N)[C@H](OP(=O)([O-])[O-])[C@@H]3O)[C@@H](O)[C@H]2O)=C1
- 3'-alpha,5'beta-dihydroxy-pravastatin / 3'-alpha5'beta6'beta-trihydroxy pravastatin (MNXM744420; biggM:35dhpvs), C23H35NaO9, charge 0, SMILES CCC(C)C(=O)OC1CC(O)C(O)=C2C=C(O)C(C)C(CCC(O)CC(O)CC(=O)O[Na])C21
- H2O (WATER; mnx:WATER), H2O, charge 0, SMILES [H]O[H]

The same reaction in each source database:
- BiGG 35DHPVShc (Conversion of pravastatin to 3-alpha-5-beta-dihydroxy pravastatin in entercoytes): 2 H2O H2O + 2 Nicotinamide adenine dinucleotide phosphate + 3'-alpha,5'beta-dihydroxy-pravastatin / 3'-alpha5'beta6'beta-trihydroxy pravastatin = H+ + 2 Nicotinamide adenine dinucleotide phosphate - reduced + 2 O2 O2 + Pravastatin
